Regulator: ZNF462 (zinc finger protein 462)
Species: Homo sapiens
Database: CollecTRI2
Regulator class: DNA-binding transcription factor
Content: signed links from curated resources and from text mining of abstracts (ExTRI2); counts in brackets are statements of an increase or a decrease

Activated targets (2):
- PBX1 (PBX homeobox 1): ExTRI2; PMID 27621227
- HOXB8 (homeobox B8): ExTRI2; PMID 27621227

Targets with no sign in the literature, given a positive sign by the database's default rules (2):
- EHMT2 (euchromatic histone lysine methyltransferase 2): ExTRI2; PMID 36604593
- EHMT1 (euchromatic histone lysine methyltransferase 1): ExTRI2; PMID 36604593
